ZSWIM6 (Homo sapiens): relations recorded in Comparative Toxicogenomics Database
Gene-to-gene relations here were derived automatically, often by joining two papers through a shared chemical. They need not mean that one gene acts on the other.

ZSWIM6 has its state changed by AQP7 [PMID 11972053, 32406909]; AQP9 [PMID 11972053, 19341753, 32406909]; AS3MT [PMID 28537708, 32406909]; CTSL [PMID 23968587, 32406909]; GSTO1 [PMID 16930657, 32406909]; PNP [PMID 12928150, 19248796, 32406909]; SLCO1B1 [PMID 16479312, 32406909].
ZSWIM6 is affected by 17beta-estradiol [PMID 31614463]; CGP 52608 [PMID 28238834]; Copper [PMID 20971185]; N(alpha)-methyl-L-tryptophan [PMID 31054353]; Resveratrol [PMID 19167446]; Silver [PMID 26014281]; Zinc deficiency [PMID 18593933]; acrylamide [PMID 32763439]; aflatoxin B1 [PMID 19770486, 27153756]; arsenite(3-) [PMID 32406909]; benzo[a]pyrene diol epoxide I [PMID 19150397]; bisphenol A [PMID 26063408, 29275510]; cadmium atom [PMID 35301059]; calcitriol [PMID 16002434]; cisplatin [PMID 27392435]; copper(II) chloride [PMID 17211630]; crocidolite asbestos [PMID 29523930]; cyclosporin A [PMID 20106945, 25562108]; cylindrospermopsin [PMID 24921660]; doxorubicin [PMID 29803840]; ethyl methanesulfonate [PMID 23649840]; ketoconazole [PMID 36621641]; leflunomide [PMID 28988120]; methyl methanesulfonate [PMID 23649840]; methylparaben [PMID 31745603].
ZSWIM6 is affected by nickel atom [PMID 23195993]; paracetamol [PMID 21420995, 22230336, 29067470, 33387578]; quercetin [PMID 21632981]; sodium arsenite [PMID 22714537, 34032870]; sunitinib [PMID 31533062]; urethane [PMID 28818685]; valproic acid [PMID 25979313, 29154799].
ZSWIM6 is in a complex with G3BP1; RORA.